# C2c-C6a:C2b+*-*+O6a:C5a+O1a-C5a+O6a
KEGG reaction class RC01866 (atom-type changes at the reaction centre, the different atoms and the matched atoms)

## Substrate-product pairs
* 4-Methylthio-2-oxobutanoic acid / 1,2-Dihydroxy-5-(methylthio)pent-1-en-3-one

## Reactions
* 1,2-Dihydroxy-5-(methylthio)pent-1-en-3-one + Oxygen <=> 4-Methylthio-2-oxobutanoic acid + Formate (R07364)

## Pathways
* Cysteine and methionine metabolism (rn00270)
* Metabolic pathways (rn01100)

## Orthologs
* 1,2-dihydroxy-3-keto-5-methylthiopentene dioxygenase [EC:1.13.11.53 1.13.11.54] (K08967)
